oxidized 2[4Fe-4S]-[ferredoxin] (cpd41772) in ModelSEED biochemistry

Formed in:
- O2 + 2 H+ + Progesterone + reduced 2[4Fe-4S]-[ferredoxin] <=> H2O + 15beta-Hydroxyprogesterone + oxidized 2[4Fe-4S]-[ferredoxin] (rxn49786)
- O2 + 2 H+ + 1-deoxypentalenate + reduced 2[4Fe-4S]-[ferredoxin] <=> H2O + pentalenate + oxidized 2[4Fe-4S]-[ferredoxin] (rxn50279)
- 3 H+ + H2S + L-Aspartate4-semialdehyde + reduced 2[4Fe-4S]-[ferredoxin] <=> H2O + Homocysteine + oxidized 2[4Fe-4S]-[ferredoxin] (rxn54462)
Consumed in:
- 15,16-Dihydrobiliverdin + oxidized 2[4Fe-4S]-[ferredoxin] <=> 2 H+ + Biliverdin + reduced 2[4Fe-4S]-[ferredoxin] (rxn48603)
- 1,4,5,6-Tetrahydro-6-oxonicotinate + oxidized 2[4Fe-4S]-[ferredoxin] <=> 2 H+ + 6-Hydroxynicotinate + reduced 2[4Fe-4S]-[ferredoxin] (rxn49125)
- (3Z)-phycoerythrobilin + oxidized 2[4Fe-4S]-[ferredoxin] <=> 2 H+ + 15,16-Dihydrobiliverdin + reduced 2[4Fe-4S]-[ferredoxin] (rxn49452)
- (3Z)-phycoerythrobilin + 2 oxidized 2[4Fe-4S]-[ferredoxin] <=> 4 H+ + Biliverdin + 2 reduced 2[4Fe-4S]-[ferredoxin] (rxn49679)
- 2 ADP + 2 Phosphate + chlorophyllide a + oxidized 2[4Fe-4S]-[ferredoxin] <=> 2 H2O + 2 ATP + protochlorophyllide a + reduced 2[4Fe-4S]-[ferredoxin] (rxn49815)
- H2O + Benzoyl-CoA + oxidized 2[4Fe-4S]-[ferredoxin] <=> 2 H+ + 4-Hydroxybenzoyl-CoA + reduced 2[4Fe-4S]-[ferredoxin] (rxn49895)
- Oxalate + oxidized 2[4Fe-4S]-[ferredoxin] <=> 2 CO2 + reduced 2[4Fe-4S]-[ferredoxin] (rxn49930)
- 2 ADP + 2 Phosphate + Cyclohexa-1,5-dienecarbonyl-CoA + oxidized 2[4Fe-4S]-[ferredoxin] <=> 2 H2O + 2 ATP + Benzoyl-CoA + reduced 2[4Fe-4S]-[ferredoxin] (rxn49932)
- 2,3-Bis-(O-phytanyl)-sn-glycerol 1-phosphate + 8 oxidized 2[4Fe-4S]-[ferredoxin] <=> 16 H+ + 2,3-Bis-O-(geranylgeranyl)glycerol 1-phosphate + 8 reduced 2[4Fe-4S]-[ferredoxin] (rxn50474)
- CPD-17768 + 8 oxidized 2[4Fe-4S]-[ferredoxin] <=> 16 H+ + CPD-17767 + 8 reduced 2[4Fe-4S]-[ferredoxin] (rxn53683)